1,25-dihydroxy-16-ene-vitamin D3
Rattus norvegicus, Comparative Toxicogenomics Database, MeSH C087630

1,25-dihydroxy-16-ene-vitamin D3 results in decreased expression of:
- Pth (PMID 14646396)

Interactions in context:
- 1,25-dihydroxy-16-ene-vitamin D3 affects the reaction [Calcitriol binds to VDR protein] (PMID 7530193)
